Caption: Adenosinergic immune network in the BM niche. Extracellular nucleotides (ATP, NAD+, cGAMP) are metabolized by ectonucleotidases including CD38, CD39, CD203a, and CD73 (41). The CD38/CD203a/CD73 axis forms an adenosinergic pathway sequentially converting NAD+ to ADPR, AMP, and ADO, respectively, bypassing ATP- and cGAMP-dependent routes (27, 40). The NAD+-dependent pathway is highly active in the hypoxic and acidic BM niche, favoring ADO accumulation. ADO activates A2A/A2B receptors, triggering cAMP-mediated immunosuppression. INO, derived from ADO or IMP via ADA, has context-dependent immune effects (40, 42)
Paper: Modulating CD38 enzymatic activity during antibody-based immunotherapy in multiple myeloma: a basic science perspective. Alberto L. Horenstein, et al. Front Immunol. 2026 Apr 29;17(NA). PMC13168026, F1
Pathway figure: Adenosinergic immune network in the BM niche
